MNXR198458: reaction in the MetaNetX namespace

Reaction: 3,5-di-C-glucosyl-2,4,4',6-tetrahydroxydibenzoylmethane (MNXM1372350) + H(+) (MNXM1) = isovitexin 8-C-beta-glucoside (MNXM726839) + H2O (WATER)
Mass and charge balanced.

The same reaction in each source database:
- ModelSEED rxn47101: 3,5-di-C-glucosyl-2,4,4',6-tetrahydroxydibenzoylmethane = H2O + Vicenin-2
